Methenolone
Danio rerio, Comparative Toxicogenomics Database, MeSH D008710

Effects on cell and tissue processes:
- [[Polypropylenes results in increased abundance of Microplastics] which affects metabolic process] which results in increased abundance of Methenolone, in Intestines (PMID 39288879)
- [[Polyvinyl Chloride results in increased abundance of Microplastics] which affects metabolic process] which results in increased abundance of Methenolone, in Intestines (PMID 39288879)
